MNXR164282: mRNA m(6)A methyltransferase

Reaction: S-adenosyl-L-homocysteine (MNXM1102167) + an N6-methyladenine in mRNA (MNXM167062) + H(+) (MNXM1) = S-adenosyl-L-methionine (MNXM1363767) + an adenine in mRNA (MNXM164532)
Mass and charge balanced.
EC numbers: 2.1.1.348 (mRNA m(6)A methyltransferase)

The same reaction in each source database:
- MetaCyc RXN-19346: S-adenosyl-L-methionine + an adenine in mRNA => S-adenosyl-L-homocysteine + an N6-methyladenine in mRNA + H+
